# S-adenosylmethionine synthase 1 (SAM1, YLR180W, UniProt P10659); also called AdoMet synthase 1, Methionine adenosyltransferase 1, MAT 1

Organism: Saccharomyces cerevisiae S288C
EC: 2.5.1.6
General function: Involved in methionine adenosyltransferase activity
Specific function: Catalyzes the formation of S-adenosylmethionine from methionine and ATP

## Metabolites
Adenosine triphosphate; Pyrophosphate; S-Adenosylmethionine; L-Methionine; S-Adenosyl-L-methionine; water; phosphate

## Gene Ontology
Function: nucleoside binding; purine nucleoside binding; adenyl nucleotide binding; adenyl ribonucleotide binding; ATP binding; transferase activity, transferring alkyl or aryl (other than methyl) groups; methionine adenosyltransferase activity; catalytic activity; transferase activity; binding
Process: one-carbon metabolic process; metabolic process; cellular metabolic process

## References
PMID 3316224, PMID 9169871, PMID 8935650, PMID 14562106